Pathway: heme O biosynthesis
Organism: Rhodopseudomonas palustris (strain BisB5)

Class: Porphyrin-containing compound metabolism

Sub-pathway: heme O from protoheme
Step 1 of 1: Protoheme IX farnesyltransferase, gene ctaB (RPD_0816), UniProt Q13CY5, EC 2.5.1.141
  heme b + (2E,6E)-farnesyl diphosphate + H2O = Fe(II)-heme o + diphosphate [RHEA:28070]
  Location: Cell inner membrane; Multi-pass membrane protein
  Function: Converts heme B (protoheme IX) to heme O by substitution of the vinyl group on carbon 2 of heme B porphyrin ring with a hydroxyethyl farnesyl side group.
  Evidence for the pathway: by sequence model
